Arx (MGI:MGI:1097716)
GO-CAM causal activity model. Organism: Mus musculus.

Annotated activities:
- Arx has DNA-binding transcription factor activity, RNA polymerase II-specific [sequence orthology: PMID 23246292]
- Arx has chromatin binding; input Cdh2; occurs in brain venous system [direct assay: PMID 21966449]
- Arx has chromatin binding; input Grm1; occurs in brain venous system [direct assay: PMID 21966449]
- Arx has chromatin binding; input Gabrb3; occurs in brain venous system [direct assay: PMID 21966449]
- Arx has chromatin binding; input Sema3c; occurs in brain venous system [direct assay: PMID 21966449]
- Arx has chromatin binding; input Sh3tc2; occurs in brain venous system [direct assay: PMID 21966449]
- Arx has chromatin binding; input H4c8; occurs in brain venous system [direct assay: PMID 21966449]
- Arx has chromatin binding; input Crb1; occurs in brain venous system [direct assay: PMID 21966449]
- Arx has chromatin binding; input Olig3; occurs in brain venous system [direct assay: PMID 21966449]
- Arx has chromatin binding; input Zic3; occurs in brain venous system [direct assay: PMID 21966449]
- Arx has chromatin binding; input Bhlhe22; occurs in brain venous system [direct assay: PMID 21966449]
- Arx has chromatin binding; input Arid1a; occurs in brain venous system [direct assay: PMID 21966449]
- Arx has chromatin binding; input Lmo3; occurs in brain venous system [direct assay: PMID 21966449]
- Arx has chromatin binding; input Jph4; occurs in brain venous system [direct assay: PMID 21966449]
- Arx has chromatin binding; input Shroom3; occurs in brain venous system [direct assay: PMID 21966449]
- Arx has chromatin binding; input Atrx; occurs in brain venous system [direct assay: PMID 21966449]
- Arx has chromatin binding; input Cdkn1a; occurs in brain venous system [direct assay: PMID 21966449]
- Arx has chromatin binding; input Plpp3; occurs in brain venous system [direct assay: PMID 21966449]
- Arx has chromatin binding; input Epha3; occurs in brain venous system [direct assay: PMID 21966449]
- Arx has chromatin binding; input Prph; occurs in brain venous system [direct assay: PMID 21966449]
- Arx has chromatin binding; input Ackr3; occurs in brain venous system [direct assay: PMID 21966449]
- Arx has chromatin binding; input Calb2; occurs in brain venous system [direct assay: PMID 21966449]
- Arx acts causally upstream of or within globus pallidus development (results in development of globus pallidus) [mutant phenotype: PMID 17460091]
- Arx acts causally upstream of or within epithelial cell fate commitment (occurs in pyloric antrum; results in commitment to type G enteroendocrine cell) [mutant phenotype: PMID 22387004]
- Arx acts causally upstream of or within cell proliferation in forebrain (occurs in olfactory lobe) [mutant phenotype: PMID 15677725]
- Arx acts causally upstream of or within positive regulation of gene expression [mutant phenotype: PMID 23246292]
- Arx acts causally upstream of or within positive regulation of organ growth [mutant phenotype: PMID 15677725]
- Arx acts causally upstream of or within axon guidance (occurs in telencephalon) [mutant phenotype: PMID 17460091]
- Arx acts causally upstream of or within forebrain development (results in development of forebrain) [mutant phenotype: PMID 12379852]
- Arx acts causally upstream of or within olfactory bulb development [mutant phenotype: PMID 15677725]
- Arx acts causally upstream of or within embryonic olfactory bulb interneuron precursor migration (occurs in olfactory lobe) [mutant phenotype: PMID 15677725]
- Arx acts causally upstream of or within epithelial cell fate commitment (occurs in body of stomach; results in commitment to type A cell of stomach) [mutant phenotype: PMID 22387004]
- Arx acts causally upstream of or within neuron migration (occurs in cerebral cortex; results in movement of interneuron) [mutant phenotype: PMID 12379852]
- Arx acts causally upstream of or within lipid digestion [mutant phenotype: PMID 22387004]
- Arx acts causally upstream of or within cerebral cortex GABAergic interneuron migration (occurs in cerebral cortex; results in movement of GABAergic neuron) [mutant phenotype: PMID 17460091]
- Arx acts causally upstream of or within axon guidance [mutant phenotype: PMID 15677725]
- Arx acts causally upstream of or within regulation of cell population proliferation (occurs in forebrain) [mutant phenotype: PMID 12379852]
- Arx acts causally upstream of or within cerebral cortex tangential migration (occurs in cerebral cortex ventricular layer; results in movement of CNS neuron (sensu Vertebrata)) [mutant phenotype: PMID 17460091]
- Arx acts causally upstream of or within neuron migration (occurs in cerebral cortex; results in movement of GABAergic neuron) [mutant phenotype: PMID 12379852]
Other statements:
- Arx (located in nucleus (part of brain venous system)) [curator inference: PMID 21966449]